MNXR101724: magnesium-protoporphyrin-IX 13-monomethyl ester,NADPH h2o oxidoreductase (hydroxylating)

Reaction: NADP(+) + Magnesium protoporphyrin monomethyl ester + H2O = Mg-13(1)-hydroxyprotoporphyrin 13-monomethyl ester + NADPH
Not balanced or not checked.
Compounds:
- NADP(+) (MNXM5; chebi:58349), C21H25N7O17P3, charge -3, SMILES NC(=O)C1=CC=C[N+]([C@@H]2O[C@H](COP(=O)([O-])OP(=O)([O-])OC[C@H]3O[C@@H](N4C=NC5=C4N=CN=C5N)[C@H](OP(=O)([O-])[O-])[C@@H]3O)[C@@H](O)[C@H]2O)=C1
- Magnesium protoporphyrin monomethyl ester (MNXM741292; biggM:mppp9om)
- H2O (WATER; mnx:WATER), H2O, charge 0, SMILES [H]O[H]
- Mg-13(1)-hydroxyprotoporphyrin 13-monomethyl ester (MNXM60922; chebi:60489), C35H33MgN4O5, charge -1, SMILES C=CC1=C(C)C2=CC3=[N+]4C(=CC5=C(C(O)CC(=O)OC)C(C)=C6C=C7C(C=C)=C(C)C8=[N+]7[Mg-2]4(N2C1=C8)N65)C(CCC(=O)[O-])=C3C
- NADPH (MNXM738702; chebi:57783), C21H26N7O17P3, charge -4, SMILES NC(=O)C1=CN([C@@H]2O[C@H](COP(=O)([O-])OP(=O)([O-])OC[C@H]3O[C@@H](N4C=NC5=C4N=CN=C5N)[C@H](OP(=O)([O-])[O-])[C@@H]3O)[C@@H](O)[C@H]2O)C=CC1

The same reaction in each source database:
- BiGG MPOMC2 (magnesium-protoporphyrin-IX 13-monomethyl ester,NADPH h2o oxidoreductase (hydroxylating)): H+ + Nicotinamide adenine dinucleotide phosphate - reduced + 13(1)-Hydroxy-magnesium-protoporphyrin IX 13-monomethyl ester = H2O H2O + Nicotinamide adenine dinucleotide phosphate + Magnesium protoporphyrin monomethyl ester
